Fatty acid biosynthesis in Escherichia coli O127:H6 (strain E2348/69 / EPEC)

Class: Lipid metabolism

Member: Acyl carrier protein, gene acpP (E2348C_1186), UniProt B7UPB0
  Location: Cytoplasm
  Function: Carrier of the growing fatty acid chain in fatty acid biosynthesis.
  Evidence for the pathway: by sequence model
Member: 3-hydroxydecanoyl-[acyl-carrier-protein] dehydratase, gene fabA (E2348C_0940), UniProt B7UN33, EC 4.2.1.59, 5.3.3.14
  a (3R)-hydroxyacyl-[ACP] = a (2E)-enoyl-[ACP] + H2O [RHEA:13097]
  (3R)-hydroxydecanoyl-[ACP] = (2E)-decenoyl-[ACP] + H2O [RHEA:41860]
  (2E)-decenoyl-[ACP] = (3Z)-decenoyl-[ACP] [RHEA:23568]
  Location: Cytoplasm
  Evidence for the pathway: by sequence model
